Increase, Oxidative Stress leads to Proteasomal dysfunction
Key event relationship 3048, AOP-Wiki
Upstream event: Increase, Oxidative Stress
Downstream event: Proteasomal dysfunction

Part of:
- Calcium overload in dopaminergic neurons of the substantia nigra leading to parkinsonian motor deficits (AOP 464)